Automatic matches of the figure's words to Homo sapiens gene names (unchecked): KDM5B, CTNNB1, SOX2

Caption: Mechanism diagram. miR-139-3p, poorly expressed in LCA, targeted KDM5B that regulated SOX2 expression through demethylation modification, thereby affecting the Wnt/β-catenin pathway to regulate the progress of LCA.
Paper: microRNA-139-3p Inhibits Malignant Behaviors of Laryngeal Cancer Cells via the KDM5B/SOX2 Axis and the Wnt/β-Catenin Pathway. Yifei Ma, et al. Cancer Manag Res. 2020;12:9197-9209. PMC7532048, F9
Pathway figure: Mechanism diagram
